Pathway figure: Contribution of insect gut microbiota and their associated enzymes in insect physiology and biodegradation of pesticides
Paper: Contribution of insect gut microbiota and their associated enzymes in insect physiology and biodegradation of pesticides. Saleem Jaffar, et al. Front Microbiol. 2022;13:979383. PMC9516005, F6

Caption: Microbial metabolic pathway of imidacloprid degradation by insect gut microbiota.
